Glycan: (Glc)4
KEGG glycan G08695

Properties:
- Mass: 666.6
- Composition: (Glc)4

Cross-references:
- CCSD
- GlyTouCan: G83099NF
- JCGGDB: JCGG-STR028690
